RHEA:47032: tRNA-uridine 2-sulfurtransferase (part 1 of 3)

Enzyme classification: EC 2.8.1.13, tRNA-uridine 2-sulfurtransferase
Equation: S-sulfanyl-L-cysteinyl-[protein] + uridine(34) in tRNA + AH2 + ATP = 2-thiouridine(34) in tRNA + L-cysteinyl-[protein] + A + AMP + diphosphate + H(+)
Left side:
- S-sulfanyl-L-cysteinyl-[protein]: GENERIC:11726; reactive part S-sulfanyl-L-cysteine residue (CHEBI:61963)
- uridine(34) in tRNA: GENERIC:11727; reactive part UMP residue (CHEBI:65315, position 34)
- AH2 [hydrogen donor]: CHEBI:17499; formula H2R, charge 0; SMILES [H]*[H]
- ATP [ATP(4−)]: CHEBI:30616; formula C10H12N5O13P3, charge -4; SMILES Nc1ncnc2c1ncn2[C@@H]1O[C@H](COP(=O)([O-])OP(=O)([O-])OP(=O)([O-])[O-])[C@@H](O)[C@H]1O
Right side:
- 2-thiouridine(34) in tRNA: GENERIC:11728; reactive part 2-thiouridine 5'-phosphate residue (CHEBI:87170, position 34)
- L-cysteinyl-[protein]: GENERIC:10131; reactive part L-cysteine residue (CHEBI:29950)
- A [hydrogen acceptor]: CHEBI:13193; formula R, charge 0; SMILES *
- AMP [adenosine 5'-monophosphate(2−)]: CHEBI:456215; formula C10H12N5O7P, charge -2; SMILES Nc1ncnc2c1ncn2[C@@H]1O[C@H](COP(=O)([O-])[O-])[C@@H](O)[C@H]1O
- diphosphate [diphosphate(3−)]: CHEBI:33019; formula HO7P2, charge -3; SMILES O=P([O-])([O-])OP(=O)([O-])O
- H(+) [hydron]: CHEBI:15378; formula H, charge 1; SMILES [H+]
Reaction SMILES (left to right): *N[C@@H](CSS)C(*)=O.*O[C@H]1[C@@H](O)[C@H](N2C=CC(=O)NC2=O)O[C@@H]1COP(*)(=O)[O-].[H]*[H].NC1=NC=NC2=C1N=CN2[C@@H]1O[C@H](COP(=O)([O-])OP(=O)([O-])OP(=O)([O-])[O-])[C@@H](O)[C@H]1O>>*O[C@H]1[C@@H](O)[C@H](N2C=CC(=O)NC2=S)O[C@@H]1COP(*)(=O)[O-].*N[C@@H](CS)C(*)=O.*.NC1=NC=NC2=C1N=CN2[C@@H]1O[C@H](COP(=O)([O-])[O-])[C@@H](O)[C@H]1O.O=P([O-])([O-])OP(=O)([O-])O.[H+]
Status: approved, chemically balanced.
Gene Ontology function: GO:0103016 tRNA-uridine 2-sulfurtransferase activity
Cross-references: MetaCyc RXN-16820; KEGG R08700
Comment: Multi-step reaction: RHEA:75395 and RHEA:89267

Enzymes curated in Swiss-Prot (729 proteins, 708 organisms):
- Escherichia coli (strain K12): mnmA, tRNA-specific 2-thiouridylase MnmA (P25745; experimental; PMID:12549933, PMID:16387657)
- Saccharomyces cerevisiae (strain ATCC 204508 / S288c) (Baker's yeast): SLM3, Mitochondrial tRNA-specific 2-thiouridylase 1 (Q12093; physiological direction left-to-right; experimental; PMID:15509579, PMID:17706197)
- Acaryochloris marina (strain MBIC 11017): mnmA, tRNA-specific 2-thiouridylase MnmA (B0CE39; by sequence model)
- Acetivibrio thermocellus (strain ATCC 27405 / DSM 1237 / JCM 9322 / NBRC 103400 / NCIMB 10682 / NRRL B-4536 / VPI 7372) (Clostridium thermocellum): mnmA, tRNA-specific 2-thiouridylase MnmA (A3DDC8; by sequence model)
- Acholeplasma laidlawii (strain PG-8A): mnmA, tRNA-specific 2-thiouridylase MnmA (A9NFP7; by sequence model)
- Acidiphilium cryptum (strain JF-5): mnmA, tRNA-specific 2-thiouridylase MnmA (A5FZD5; by sequence model)
- Acidithiobacillus ferrooxidans (strain ATCC 23270 / DSM 14882 / CIP 104768 / NCIMB 8455) (Ferrobacillus ferrooxidans (strain ATCC 23270)): mnmA, tRNA-specific 2-thiouridylase MnmA (B7J5X6; by sequence model)
- Acidithiobacillus ferrooxidans (strain ATCC 53993 / BNL-5-31) (Leptospirillum ferrooxidans (ATCC 53993)): mnmA, tRNA-specific 2-thiouridylase MnmA (B5ENY8; by sequence model)
- Acidobacterium capsulatum (strain ATCC 51196 / DSM 11244 / BCRC 80197 / JCM 7670 / NBRC 15755 / NCIMB 13165 / 161): mnmA, tRNA-specific 2-thiouridylase MnmA (C1F792; by sequence model)
- Acidothermus cellulolyticus (strain ATCC 43068 / DSM 8971 / 11B): mnmA, tRNA-specific 2-thiouridylase MnmA (A0LSQ2; by sequence model)
- Acidovorax ebreus (strain TPSY) (Diaphorobacter sp. (strain TPSY)): mnmA, tRNA-specific 2-thiouridylase MnmA (B9MIA2; by sequence model)
- Acidovorax sp. (strain JS42): mnmA, tRNA-specific 2-thiouridylase MnmA (A1WD47; by sequence model)
- Acinetobacter baumannii (strain AB0057): mnmA, tRNA-specific 2-thiouridylase MnmA (B7I4K8; by sequence model)
- Acinetobacter baumannii (strain AB307-0294): mnmA, tRNA-specific 2-thiouridylase MnmA (B7GZ21; by sequence model)
- Acinetobacter baumannii (strain ACICU): mnmA, tRNA-specific 2-thiouridylase MnmA (B2HVN5; by sequence model)
- Acinetobacter baumannii (strain ATCC 17978 / DSM 105126 / CIP 53.77 / LMG 1025 / NCDC KC755 / 5377): mnmA, tRNA-specific 2-thiouridylase MnmA (A3M7G3; by sequence model)
- Acinetobacter baumannii (strain AYE): mnmA, tRNA-specific 2-thiouridylase MnmA (B0VBY5; by sequence model)
- Acinetobacter baumannii (strain SDF): mnmA, tRNA-specific 2-thiouridylase MnmA (B0VUD6; by sequence model)
- Acinetobacter baylyi (strain ATCC 33305 / BD413 / ADP1): mnmA, tRNA-specific 2-thiouridylase MnmA (Q6FCW2; by sequence model)
- Actinobacillus pleuropneumoniae serotype 3 (strain JL03): mnmA, tRNA-specific 2-thiouridylase MnmA (B0BS63; by sequence model)
- Actinobacillus pleuropneumoniae serotype 5b (strain L20): mnmA, tRNA-specific 2-thiouridylase MnmA (A3MYN0; by sequence model)
- Actinobacillus succinogenes (strain ATCC 55618 / DSM 22257 / CCUG 43843 / 130Z): mnmA, tRNA-specific 2-thiouridylase MnmA (A6VLY4; by sequence model)
- Aeromonas hydrophila subsp. hydrophila (strain ATCC 7966 / DSM 30187 / BCRC 13018 / CCUG 14551 / JCM 1027 / KCTC 2358 / NCIMB 9240 / NCTC 8049): mnmA, tRNA-specific 2-thiouridylase MnmA (A0KI53; by sequence model)
- Aeromonas salmonicida (strain A449): mnmA, tRNA-specific 2-thiouridylase MnmA (A4SKS0; by sequence model)
- Afipia carboxidovorans (strain ATCC 49405 / DSM 1227 / KCTC 32145 / OM5) (Oligotropha carboxidovorans): mnmA, tRNA-specific 2-thiouridylase MnmA (B6JCC3; by sequence model)
- Agrobacterium fabrum (strain C58 / ATCC 33970) (Agrobacterium tumefaciens (strain C58)): mnmA, tRNA-specific 2-thiouridylase MnmA (Q8U9M5; by sequence model)
- Akkermansia muciniphila (strain ATCC BAA-835 / DSM 22959 / JCM 33894 / BCRC 81048 / CCUG 64013 / CIP 107961 / Muc): mnmA, tRNA-specific 2-thiouridylase MnmA (B2UPK4; by sequence model)
- Albidiferax ferrireducens (strain ATCC BAA-621 / DSM 15236 / T118) (Rhodoferax ferrireducens): mnmA, tRNA-specific 2-thiouridylase MnmA (Q21RZ7; by sequence model)
- Alcanivorax borkumensis (strain ATCC 700651 / DSM 11573 / NCIMB 13689 / SK2): mnmA, tRNA-specific 2-thiouridylase MnmA (Q0VQ25; by sequence model)
- Aliarcobacter butzleri (strain RM4018) (Arcobacter butzleri): mnmA1, tRNA-specific 2-thiouridylase MnmA 1 (A8ES35; by sequence model); mnmA2, tRNA-specific 2-thiouridylase MnmA 2 (A8ES36; by sequence model)
- Aliivibrio fischeri (strain ATCC 700601 / ES114) (Vibrio fischeri): mnmA, tRNA-specific 2-thiouridylase MnmA (Q5E3W7; by sequence model)
- Aliivibrio fischeri (strain MJ11) (Vibrio fischeri): mnmA, tRNA-specific 2-thiouridylase MnmA (B5FG83; by sequence model)
- Alkalilimnicola ehrlichii (strain ATCC BAA-1101 / DSM 17681 / MLHE-1): mnmA, tRNA-specific 2-thiouridylase MnmA (Q0A8N7; by sequence model)
- Alkaliphilus metalliredigens (strain QYMF): mnmA, tRNA-specific 2-thiouridylase MnmA (A6TUB2; by sequence model)
- Alkaliphilus oremlandii (strain OhILAs) (Clostridium oremlandii (strain OhILAs)): mnmA, tRNA-specific 2-thiouridylase MnmA (A8MEV9; by sequence model)
- Amoebophilus asiaticus (strain 5a2): mnmA, tRNA-specific 2-thiouridylase MnmA (B3ETH8; by sequence model)
- Anaeromyxobacter dehalogenans (strain 2CP-C): mnmA, tRNA-specific 2-thiouridylase MnmA (Q2IHX6; by sequence model)
- Anaeromyxobacter sp. (strain Fw109-5): mnmA, tRNA-specific 2-thiouridylase MnmA (A7HCV7; by sequence model)
- Anaplasma marginale (strain St. Maries): mnmA, tRNA-specific 2-thiouridylase MnmA (Q5PBB1; by sequence model)
- Anaplasma phagocytophilum (strain HZ): mnmA, tRNA-specific 2-thiouridylase MnmA (Q2GJG8; by sequence model)
- Aquifex aeolicus (strain VF5): mnmA, tRNA-specific 2-thiouridylase MnmA (O67274; by sequence model)
- Aromatoleum aromaticum (strain DSM 19018 / LMG 30748 / EbN1) (Azoarcus sp. (strain EbN1)): mnmA, tRNA-specific 2-thiouridylase MnmA (Q5P7R7; by sequence model)
- Arthrobacter sp. (strain FB24): mnmA, tRNA-specific 2-thiouridylase MnmA (A0JYI6; by sequence model)
- Aster yellows witches'-broom phytoplasma (strain AYWB): mnmA, tRNA-specific 2-thiouridylase MnmA (Q2NIM9; by sequence model)
- Azoarcus olearius: mnmA, tRNA-specific 2-thiouridylase MnmA (A1K983; by sequence model)
- Azorhizobium caulinodans (strain ATCC 43989 / DSM 5975 / JCM 20966 / LMG 6465 / NBRC 14845 / NCIMB 13405 / ORS 571): mnmA, tRNA-specific 2-thiouridylase MnmA (A8HVS0; by sequence model)
- Bacillus anthracis: mnmA, tRNA-specific 2-thiouridylase MnmA (Q81JE5; by sequence model)
- Bacillus cereus (strain ATCC 10987 / NRS 248): mnmA, tRNA-specific 2-thiouridylase MnmA (Q730D7; by sequence model)
- Bacillus cereus (strain ATCC 14579 / DSM 31 / CCUG 7414 / JCM 2152 / NBRC 15305 / NCIMB 9373 / NCTC 2599 / NRRL B-3711): mnmA, tRNA-specific 2-thiouridylase MnmA (Q812R6; by sequence model)
- Bacillus cereus (strain Q1): mnmA, tRNA-specific 2-thiouridylase MnmA (B9IYG1; by sequence model)
- Bacillus cereus (strain ZK / E33L): mnmA, tRNA-specific 2-thiouridylase MnmA (Q634E9; by sequence model)
- Bacillus cytotoxicus (strain DSM 22905 / CIP 110041 / 391-98 / NVH 391-98): mnmA, tRNA-specific 2-thiouridylase MnmA (A7GT74; by sequence model)
- Bacillus licheniformis (strain ATCC 14580 / DSM 13 / JCM 2505 / CCUG 7422 / NBRC 12200 / NCIMB 9375 / NCTC 10341 / NRRL NRS-1264 / Gibson 46): mnmA, tRNA-specific 2-thiouridylase MnmA (Q65GR9; by sequence model)
- Bacillus mycoides (strain KBAB4) (Bacillus weihenstephanensis): mnmA, tRNA-specific 2-thiouridylase MnmA (A9VIM2; by sequence model)
- Bacillus pumilus (strain SAFR-032): mnmA, tRNA-specific 2-thiouridylase MnmA (A8FFP0; by sequence model)
- Bacillus subtilis (strain 168): mnmA, tRNA-specific 2-thiouridylase MnmA (O35020; by sequence model)
- Bacillus thuringiensis (strain Al Hakam): mnmA, tRNA-specific 2-thiouridylase MnmA (A0RJ05; by sequence model)
- Bacillus thuringiensis subsp. konkukian (strain 97-27): mnmA, tRNA-specific 2-thiouridylase MnmA (Q6HDD0; by sequence model)
- Bacillus velezensis (strain DSM 23117 / BGSC 10A6 / LMG 26770 / FZB42) (Bacillus amyloliquefaciens subsp. plantarum): mnmA, tRNA-specific 2-thiouridylase MnmA (A7Z745; by sequence model)
- Bacteroides fragilis (strain ATCC 25285 / DSM 2151 / CCUG 4856 / JCM 11019 / LMG 10263 / NCTC 9343 / Onslow / VPI 2553 / EN-2): mnmA3, tRNA-specific 2-thiouridylase MnmA 3 (Q5L8X6; by sequence model); mnmA2, tRNA-specific 2-thiouridylase MnmA 2 (Q5LFN5; by sequence model); mnmA1, tRNA-specific 2-thiouridylase MnmA 1 (Q5LIS5; by sequence model)
- Bacteroides fragilis (strain YCH46): mnmA3, tRNA-specific 2-thiouridylase MnmA 3 (Q64P39; by sequence model); mnmA2, tRNA-specific 2-thiouridylase MnmA 2 (Q64WG8; by sequence model); mnmA1, tRNA-specific 2-thiouridylase MnmA 1 (Q64ZW2; by sequence model)
- Bacteroides thetaiotaomicron (strain ATCC 29148 / DSM 2079 / JCM 5827 / CCUG 10774 / NCTC 10582 / VPI-5482 / E50): mnmA3, tRNA-specific 2-thiouridylase MnmA 3 (Q8A0Y3; by sequence model); mnmA2, tRNA-specific 2-thiouridylase MnmA 2 (Q8A2F1; by sequence model); mnmA1, tRNA-specific 2-thiouridylase MnmA 1 (Q8ABF5; by sequence model)
- Bartonella bacilliformis (strain ATCC 35685 / KC583 / Herrer 020/F12,63): mnmA, tRNA-specific 2-thiouridylase MnmA (A1UTJ1; by sequence model)
- Bartonella henselae (strain ATCC 49882 / DSM 28221 / CCUG 30454 / Houston 1) (Rochalimaea henselae): mnmA, tRNA-specific 2-thiouridylase MnmA (Q6G2J9; by sequence model)
- Bartonella quintana (strain Toulouse) (Rochalimaea quintana): mnmA, tRNA-specific 2-thiouridylase MnmA (Q6FZ46; by sequence model)
- Bartonella tribocorum (strain DSM 28219 / CCUG 45778 / CIP 105476 / IBS 506): mnmA, tRNA-specific 2-thiouridylase MnmA (A9IWH0; by sequence model)
- Baumannia cicadellinicola subsp. Homalodisca coagulata: mnmA, tRNA-specific 2-thiouridylase MnmA (Q1LT51; by sequence model)
- Bdellovibrio bacteriovorus (strain ATCC 15356 / DSM 50701 / NCIMB 9529 / HD100): mnmA, tRNA-specific 2-thiouridylase MnmA (Q6MLR7; by sequence model)
- Beijerinckia indica subsp. indica (strain ATCC 9039 / DSM 1715 / NCIMB 8712): mnmA, tRNA-specific 2-thiouridylase MnmA (B2IBH3; by sequence model)
- Beutenbergia cavernae (strain ATCC BAA-8 / DSM 12333 / CCUG 43141 / JCM 11478 / NBRC 16432 / NCIMB 13614 / HKI 0122): mnmA, tRNA-specific 2-thiouridylase MnmA (C5C2D6; by sequence model)
- Blochmanniella floridana: mnmA, tRNA-specific 2-thiouridylase MnmA (Q7U353; by sequence model)
- Blochmanniella pennsylvanica (strain BPEN): mnmA, tRNA-specific 2-thiouridylase MnmA (Q492R5; by sequence model)
- Bordetella avium (strain 197N): mnmA, tRNA-specific 2-thiouridylase MnmA (Q2KZ71; by sequence model)
- Bordetella bronchiseptica (strain ATCC BAA-588 / NCTC 13252 / RB50) (Alcaligenes bronchisepticus): mnmA, tRNA-specific 2-thiouridylase MnmA (Q7U387; by sequence model)
- Bordetella parapertussis (strain 12822 / ATCC BAA-587 / NCTC 13253): mnmA, tRNA-specific 2-thiouridylase MnmA (Q7U375; by sequence model)
- Bordetella pertussis (strain Tohama I / ATCC BAA-589 / NCTC 13251): mnmA, tRNA-specific 2-thiouridylase MnmA (Q7U359; by sequence model)
- Bordetella petrii (strain ATCC BAA-461 / DSM 12804 / CCUG 43448 / CIP 107267 / Se-1111R): mnmA, tRNA-specific 2-thiouridylase MnmA (A9IQK6; by sequence model)
- Borrelia duttonii (strain Ly): mnmA, tRNA-specific 2-thiouridylase MnmA (B5RMM8; by sequence model)
- Borrelia garinii subsp. bavariensis (strain ATCC BAA-2496 / DSM 23469 / PBi) (Borreliella bavariensis): mnmA, tRNA-specific 2-thiouridylase MnmA (Q660I8; by sequence model)
- Borrelia hermsii (strain HS1 / DAH): mnmA, tRNA-specific 2-thiouridylase MnmA (B2S125; by sequence model)
- Borrelia recurrentis (strain A1): mnmA, tRNA-specific 2-thiouridylase MnmA (B5RQ24; by sequence model)
- Borrelia turicatae (strain 91E135): mnmA, tRNA-specific 2-thiouridylase MnmA (A1R0A7; by sequence model)
- Borreliella afzelii (strain PKo) (Borrelia afzelii): mnmA, tRNA-specific 2-thiouridylase MnmA (Q0SMH1; by sequence model)
- Borreliella burgdorferi (strain ATCC 35210 / DSM 4680 / CIP 102532 / B31) (Borrelia burgdorferi): mnmA, tRNA-specific 2-thiouridylase MnmA (O51625; by sequence model)
- Borreliella burgdorferi (strain ZS7) (Borrelia burgdorferi): mnmA, tRNA-specific 2-thiouridylase MnmA (B7J2N7; by sequence model)
- Bradyrhizobium diazoefficiens (strain JCM 10833 / BCRC 13528 / IAM 13628 / NBRC 14792 / USDA 110): mnmA, tRNA-specific 2-thiouridylase MnmA (Q89ES7; by sequence model)
- Bradyrhizobium sp. (strain BTAi1 / ATCC BAA-1182): mnmA, tRNA-specific 2-thiouridylase MnmA (A5ED38; by sequence model)
- Bradyrhizobium sp. (strain ORS 278): mnmA, tRNA-specific 2-thiouridylase MnmA (A4Z082; by sequence model)
- Brucella abortus (strain 2308): mnmA, tRNA-specific 2-thiouridylase MnmA (Q2YQB2; by sequence model)
- Brucella abortus (strain S19): mnmA, tRNA-specific 2-thiouridylase MnmA (B2S746; by sequence model)
- Brucella abortus biovar 1 (strain 9-941): mnmA, tRNA-specific 2-thiouridylase MnmA (Q57BT1; by sequence model)
- Brucella anthropi (strain ATCC 49188 / DSM 6882 / CCUG 24695 / JCM 21032 / LMG 3331 / NBRC 15819 / NCTC 12168 / Alc 37) (Ochrobactrum anthropi): mnmA, tRNA-specific 2-thiouridylase MnmA (A6WZ88; by sequence model)
- Brucella canis (strain ATCC 23365 / NCTC 10854 / RM-666): mnmA, tRNA-specific 2-thiouridylase MnmA (A9M700; by sequence model)
- Brucella melitensis biotype 1 (strain ATCC 23456 / CCUG 17765 / NCTC 10094 / 16M): mnmA, tRNA-specific 2-thiouridylase MnmA (Q8YIL6; by sequence model)
- Brucella melitensis biotype 2 (strain ATCC 23457): mnmA, tRNA-specific 2-thiouridylase MnmA (C0REM2; by sequence model)
- Brucella ovis (strain ATCC 25840 / 63/290 / NCTC 10512): mnmA, tRNA-specific 2-thiouridylase MnmA (A5VRW1; by sequence model)
- Brucella suis (strain ATCC 23445 / NCTC 10510): mnmA, tRNA-specific 2-thiouridylase MnmA (B0CI68; by sequence model)
- Brucella suis biovar 1 (strain 1330): mnmA, tRNA-specific 2-thiouridylase MnmA (Q8CY38; by sequence model)
- Buchnera aphidicola subsp. Acyrthosiphon pisum (strain APS) (Acyrthosiphon pisum symbiotic bacterium): mnmA, tRNA-specific 2-thiouridylase MnmA (P57349; by sequence model)
- Buchnera aphidicola subsp. Baizongia pistaciae (strain Bp): mnmA, tRNA-specific 2-thiouridylase MnmA (P59460; by sequence model)
- Buchnera aphidicola subsp. Cinara cedri (strain Cc): mnmA, tRNA-specific 2-thiouridylase MnmA (Q057R1; by sequence model)
- Buchnera aphidicola subsp. Schizaphis graminum (strain Sg): mnmA, tRNA-specific 2-thiouridylase MnmA (Q8K9Q8; by sequence model)
- Burkholderia ambifaria (strain ATCC BAA-244 / DSM 16087 / CCUG 44356 / LMG 19182 / AMMD) (Burkholderia cepacia (strain AMMD)): mnmA, tRNA-specific 2-thiouridylase MnmA (Q0BI73; by sequence model)
- Burkholderia ambifaria (strain MC40-6): mnmA, tRNA-specific 2-thiouridylase MnmA (B1YTE9; by sequence model)
- Burkholderia cenocepacia (strain ATCC BAA-245 / DSM 16553 / LMG 16656 / NCTC 13227 / J2315 / CF5610) (Burkholderia cepacia (strain J2315)): mnmA, tRNA-specific 2-thiouridylase MnmA (B4EE50; by sequence model)
- Burkholderia cenocepacia (strain HI2424): mnmA, tRNA-specific 2-thiouridylase MnmA (A0K4M4; by sequence model)
- Burkholderia lata (strain ATCC 17760 / DSM 23089 / LMG 22485 / NCIMB 9086 / R18194 / 383): mnmA, tRNA-specific 2-thiouridylase MnmA (Q39JI1; by sequence model)
- Burkholderia mallei (strain ATCC 23344): mnmA, tRNA-specific 2-thiouridylase MnmA (Q62H98; by sequence model)
- Burkholderia mallei (strain NCTC 10229): mnmA, tRNA-specific 2-thiouridylase MnmA (A2S5A6; by sequence model)
- Burkholderia mallei (strain NCTC 10247): mnmA, tRNA-specific 2-thiouridylase MnmA (A3MP84; by sequence model)
- Burkholderia mallei (strain SAVP1): mnmA, tRNA-specific 2-thiouridylase MnmA (A1V076; by sequence model)
- Burkholderia multivorans (strain ATCC 17616 / 249): mnmA, tRNA-specific 2-thiouridylase MnmA (A9AH63; by sequence model)
- Burkholderia orbicola (strain AU 1054): mnmA, tRNA-specific 2-thiouridylase MnmA (Q1BZ27; by sequence model)
- Burkholderia orbicola (strain MC0-3): mnmA, tRNA-specific 2-thiouridylase MnmA (B1JVW3; by sequence model)
- Burkholderia pseudomallei (strain 1106a): mnmA, tRNA-specific 2-thiouridylase MnmA (A3NZ55; by sequence model)
- Burkholderia pseudomallei (strain 1710b): mnmA, tRNA-specific 2-thiouridylase MnmA (Q3JNT6; by sequence model)
- Burkholderia pseudomallei (strain 668): mnmA, tRNA-specific 2-thiouridylase MnmA (A3NDE4; by sequence model)
- Burkholderia pseudomallei (strain K96243): mnmA, tRNA-specific 2-thiouridylase MnmA (Q63QY5; by sequence model)
- Burkholderia thailandensis (strain ATCC 700388 / DSM 13276 / CCUG 48851 / CIP 106301 / E264): mnmA, tRNA-specific 2-thiouridylase MnmA (Q2SZ45; by sequence model)
- Burkholderia vietnamiensis (strain G4 / LMG 22486) (Burkholderia cepacia (strain R1808)): mnmA, tRNA-specific 2-thiouridylase MnmA (A4JBM2; by sequence model)
- Caenorhabditis elegans: mttu-1, Probable mitochondrial tRNA-specific 2-thiouridylase 1 (Q17440; physiological direction left-to-right; by similarity)
- Caldanaerobacter subterraneus subsp. tengcongensis (strain DSM 15242 / JCM 11007 / NBRC 100824 / MB4) (Thermoanaerobacter tengcongensis): mnmA2, tRNA-specific 2-thiouridylase MnmA 2 (Q8R7F0; by sequence model); mnmA1, tRNA-specific 2-thiouridylase MnmA 1 (Q8RAH7; by sequence model)
- Caldicellulosiruptor saccharolyticus (strain ATCC 43494 / DSM 8903 / Tp8T 6331): mnmA, tRNA-specific 2-thiouridylase MnmA (A4XLP5; by sequence model)
- Campylobacter concisus (strain 13826): mnmA, tRNA-specific 2-thiouridylase MnmA (A7ZEK1; by sequence model)
- Campylobacter curvus (strain 525.92): mnmA, tRNA-specific 2-thiouridylase MnmA (A7GZX4; by sequence model)
- Campylobacter fetus subsp. fetus (strain 82-40): mnmA, tRNA-specific 2-thiouridylase MnmA (A0RQY3; by sequence model)
- Campylobacter hominis (strain ATCC BAA-381 / DSM 21671 / CCUG 45161 / LMG 19568 / NCTC 13146 / CH001A): mnmA, tRNA-specific 2-thiouridylase MnmA (A7I2L9; by sequence model)
- Campylobacter jejuni (strain RM1221): mnmA, tRNA-specific 2-thiouridylase MnmA (Q5HXB2; by sequence model)
- Campylobacter jejuni subsp. doylei (strain ATCC BAA-1458 / RM4099 / 269.97): mnmA, tRNA-specific 2-thiouridylase MnmA (A7H1D7; by sequence model)
- Campylobacter jejuni subsp. jejuni serotype O:2 (strain ATCC 700819 / NCTC 11168): mnmA, tRNA-specific 2-thiouridylase MnmA (Q9PJ66; by sequence model)
- Campylobacter jejuni subsp. jejuni serotype O:23/36 (strain 81-176): mnmA, tRNA-specific 2-thiouridylase MnmA (A1VXD7; by sequence model)
- Campylobacter jejuni subsp. jejuni serotype O:6 (strain 81116 / NCTC 11828): mnmA, tRNA-specific 2-thiouridylase MnmA (A8FJL3; by sequence model)
- Campylobacter lari (strain RM2100 / D67 / ATCC BAA-1060): mnmA, tRNA-specific 2-thiouridylase MnmA (B9KEW8; by sequence model)
- Carboxydothermus hydrogenoformans (strain ATCC BAA-161 / DSM 6008 / Z-2901): mnmA, tRNA-specific 2-thiouridylase MnmA (Q3AA24; by sequence model)
- Caulobacter sp. (strain K31): mnmA, tRNA-specific 2-thiouridylase MnmA (B0SWD8; by sequence model)
- Caulobacter vibrioides (strain ATCC 19089 / CIP 103742 / CB 15) (Caulobacter crescentus): mnmA, tRNA-specific 2-thiouridylase MnmA (P58074; by sequence model)
- Cereibacter sphaeroides (strain ATCC 17023 / DSM 158 / JCM 6121 / CCUG 31486 / LMG 2827 / NBRC 12203 / NCIMB 8253 / ATH 2.4.1.) (Rhodobacter sphaeroides): mnmA, tRNA-specific 2-thiouridylase MnmA (Q3J358; by sequence model)
- Cereibacter sphaeroides (strain ATCC 17025 / ATH 2.4.3) (Rhodobacter sphaeroides): mnmA, tRNA-specific 2-thiouridylase MnmA (A4WTT2; by sequence model)
- Cereibacter sphaeroides (strain ATCC 17029 / ATH 2.4.9) (Rhodobacter sphaeroides): mnmA, tRNA-specific 2-thiouridylase MnmA (A3PJ71; by sequence model)
- Cereibacter sphaeroides (strain KD131 / KCTC 12085) (Rhodobacter sphaeroides): mnmA, tRNA-specific 2-thiouridylase MnmA (B9KR64; by sequence model)
- Chelativorans sp. (strain BNC1): mnmA, tRNA-specific 2-thiouridylase MnmA (Q11G66; by sequence model)
- Chlamydia abortus (strain DSM 27085 / S26/3) (Chlamydophila abortus): mnmA, tRNA-specific 2-thiouridylase MnmA (Q5L6D1; by sequence model)
- Chlamydia caviae (strain ATCC VR-813 / DSM 19441 / 03DC25 / GPIC) (Chlamydophila caviae): mnmA, tRNA-specific 2-thiouridylase MnmA (Q820E9; by sequence model)
- Chlamydia felis (strain Fe/C-56) (Chlamydophila felis): mnmA, tRNA-specific 2-thiouridylase MnmA (Q253W3; by sequence model)
- Chlamydia muridarum (strain MoPn / Nigg): mnmA, tRNA-specific 2-thiouridylase MnmA (Q9PKA7; by sequence model)
- Chlamydia pneumoniae (Chlamydophila pneumoniae): mnmA, tRNA-specific 2-thiouridylase MnmA (Q9Z8A5; by sequence model)
- Chlamydia trachomatis serovar A (strain ATCC VR-571B / DSM 19440 / HAR-13): mnmA, tRNA-specific 2-thiouridylase MnmA (Q3KM75; by sequence model)
- Chlamydia trachomatis serovar D (strain ATCC VR-885 / DSM 19411 / UW-3/Cx): mnmA, tRNA-specific 2-thiouridylase MnmA (O84289; by sequence model)
- Chlamydia trachomatis serovar L2 (strain ATCC VR-902B / DSM 19102 / 434/Bu): mnmA, tRNA-specific 2-thiouridylase MnmA (B0B7K3; by sequence model)
- Chlamydia trachomatis serovar L2b (strain UCH-1/proctitis): mnmA, tRNA-specific 2-thiouridylase MnmA (B0BBR8; by sequence model)
- Chlorobaculum tepidum (strain ATCC 49652 / DSM 12025 / NBRC 103806 / TLS) (Chlorobium tepidum): mnmA, tRNA-specific 2-thiouridylase MnmA (Q8KBD3; by sequence model)
- Chlorobium chlorochromatii (strain CaD3): mnmA, tRNA-specific 2-thiouridylase MnmA (Q3ATZ5; by sequence model)
- Chlorobium luteolum (strain DSM 273 / BCRC 81028 / 2530) (Pelodictyon luteolum): mnmA, tRNA-specific 2-thiouridylase MnmA (Q3B625; by sequence model)
- Chlorobium phaeobacteroides (strain BS1): mnmA, tRNA-specific 2-thiouridylase MnmA (B3EN11; by sequence model)
- Chlorobium phaeobacteroides (strain DSM 266 / SMG 266 / 2430): mnmA, tRNA-specific 2-thiouridylase MnmA (A1BI85; by sequence model)
- Chlorobium phaeovibrioides (strain DSM 265 / 1930) (Prosthecochloris vibrioformis (strain DSM 265)): mnmA, tRNA-specific 2-thiouridylase MnmA (A4SD47; by sequence model)
- Chloroflexus aggregans (strain MD-66 / DSM 9485): mnmA, tRNA-specific 2-thiouridylase MnmA (B8G5F1; by sequence model)
- Chloroflexus aurantiacus (strain ATCC 29364 / DSM 637 / Y-400-fl): mnmA, tRNA-specific 2-thiouridylase MnmA (B9LK98; by sequence model)
- Chloroflexus aurantiacus (strain ATCC 29366 / DSM 635 / J-10-fl): mnmA, tRNA-specific 2-thiouridylase MnmA (A9WFH2; by sequence model)
- Christiangramia forsetii (strain DSM 17595 / CGMCC 1.15422 / KT0803) (Gramella forsetii): mnmA, tRNA-specific 2-thiouridylase MnmA (A0M3J2; by sequence model)
- Chromobacterium violaceum (strain ATCC 12472 / DSM 30191 / JCM 1249 / CCUG 213 / NBRC 12614 / NCIMB 9131 / NCTC 9757 / MK): mnmA, tRNA-specific 2-thiouridylase MnmA (Q7MBE1; by sequence model)
- Chromohalobacter israelensis (strain ATCC BAA-138 / DSM 3043 / CIP 106854 / NCIMB 13768 / 1H11) (Chromohalobacter salexigens): mnmA, tRNA-specific 2-thiouridylase MnmA (Q1QUR7; by sequence model)
- Citrobacter koseri (strain ATCC BAA-895 / CDC 4225-83 / SGSC4696): mnmA, tRNA-specific 2-thiouridylase MnmA (A8AHK2; by sequence model)
- Clavibacter michiganensis subsp. michiganensis (strain NCPPB 382): mnmA, tRNA-specific 2-thiouridylase MnmA (A5CQU4; by sequence model)
- Clavibacter sepedonicus (Clavibacter michiganensis subsp. sepedonicus): mnmA, tRNA-specific 2-thiouridylase MnmA (B0RGA6; by sequence model)
- Clostridioides difficile (strain 630) (Peptoclostridium difficile): mnmA, tRNA-specific 2-thiouridylase MnmA (Q18BE2; by sequence model)
- Clostridium acetobutylicum (strain ATCC 824 / DSM 792 / JCM 1419 / IAM 19013 / LMG 5710 / NBRC 13948 / NRRL B-527 / VKM B-1787 / 2291 / W): mnmA, tRNA-specific 2-thiouridylase MnmA (Q97GY2; by sequence model)
- Clostridium beijerinckii (strain ATCC 51743 / NCIMB 8052) (Clostridium acetobutylicum): mnmA, tRNA-specific 2-thiouridylase MnmA (A6LSF2; by sequence model)
- Clostridium botulinum (strain ATCC 19397 / Type A): mnmA1, tRNA-specific 2-thiouridylase MnmA 1 (A7FT69; by sequence model); mnmA2, tRNA-specific 2-thiouridylase MnmA 2 (A7FXG3; by sequence model)
- Clostridium botulinum (strain Alaska E43 / Type E3): mnmA, tRNA-specific 2-thiouridylase MnmA (B2V3V9; by sequence model)
- Clostridium botulinum (strain Eklund 17B / Type B): mnmA, tRNA-specific 2-thiouridylase MnmA (B2THM7; by sequence model)
- Clostridium botulinum (strain Hall / ATCC 3502 / NCTC 13319 / Type A): mnmA1, tRNA-specific 2-thiouridylase MnmA 1 (A5I123; by sequence model); mnmA2, tRNA-specific 2-thiouridylase MnmA 2 (A5I5Y9; by sequence model)
- Clostridium botulinum (strain Langeland / NCTC 10281 / Type F): mnmA1, tRNA-specific 2-thiouridylase MnmA 1 (A7GCM3; by sequence model); mnmA2, tRNA-specific 2-thiouridylase MnmA 2 (A7GHC7; by sequence model)
- Clostridium botulinum (strain Loch Maree / Type A3): mnmA1, tRNA-specific 2-thiouridylase MnmA 1 (B1KZE1; by sequence model); mnmA2, tRNA-specific 2-thiouridylase MnmA 2 (B1KZJ2; by sequence model)
- Clostridium botulinum (strain Okra / Type B1): mnmA2, tRNA-specific 2-thiouridylase MnmA 2 (B1IIY2; by sequence model); mnmA1, tRNA-specific 2-thiouridylase MnmA 1 (B1ILH4; by sequence model)
- Clostridium kluyveri (strain ATCC 8527 / DSM 555 / NBRC 12016 / NCIMB 10680 / K1): mnmA, tRNA-specific 2-thiouridylase MnmA (A5N749; by sequence model)
- Clostridium novyi (strain NT): mnmA, tRNA-specific 2-thiouridylase MnmA (A0Q152; by sequence model)
- Clostridium perfringens (strain 13 / Type A): mnmA, tRNA-specific 2-thiouridylase MnmA (Q8XJH3; by sequence model)
- Clostridium perfringens (strain ATCC 13124 / DSM 756 / JCM 1290 / NCIMB 6125 / NCTC 8237 / Type A): mnmA, tRNA-specific 2-thiouridylase MnmA (Q0TPH2; by sequence model)
- Clostridium perfringens (strain SM101 / Type A): mnmA, tRNA-specific 2-thiouridylase MnmA (Q0SS39; by sequence model)
- Clostridium tetani (strain Massachusetts / E88): mnmA2, tRNA-specific 2-thiouridylase MnmA 2 (Q894S7; by sequence model); mnmA1, tRNA-specific 2-thiouridylase MnmA 1 (Q896F5; by sequence model)
- Colwellia psychrerythraea (strain 34H / ATCC BAA-681) (Vibrio psychroerythus): mnmA, tRNA-specific 2-thiouridylase MnmA (Q480B8; by sequence model)
- Corynebacterium aurimucosum (strain ATCC 700975 / DSM 44827 / CIP 107346 / CN-1) (Corynebacterium nigricans): mnmA, tRNA-specific 2-thiouridylase MnmA (C3PFT7; by sequence model)
- Corynebacterium diphtheriae (strain ATCC 700971 / NCTC 13129 / Biotype gravis): mnmA, tRNA-specific 2-thiouridylase MnmA (Q6NHQ7; by sequence model)
- Corynebacterium efficiens (strain DSM 44549 / YS-314 / AJ 12310 / JCM 11189 / NBRC 100395): mnmA, tRNA-specific 2-thiouridylase MnmA (Q8FQ01; by sequence model)
- Corynebacterium glutamicum (strain ATCC 13032 / DSM 20300 / JCM 1318 / BCRC 11384 / CCUG 27702 / LMG 3730 / NBRC 12168 / NCIMB 10025 / NRRL B-2784 / 534): mnmA, tRNA-specific 2-thiouridylase MnmA (Q8NR24; by sequence model)
- Corynebacterium glutamicum (strain R): mnmA, tRNA-specific 2-thiouridylase MnmA (A4QDK1; by sequence model)
- Corynebacterium jeikeium (strain K411): mnmA, tRNA-specific 2-thiouridylase MnmA (Q4JUL5; by sequence model)
- Corynebacterium kroppenstedtii (strain DSM 44385 / JCM 11950 / CIP 105744 / CCUG 35717): mnmA, tRNA-specific 2-thiouridylase MnmA (C4LJJ9; by sequence model)
- Corynebacterium urealyticum (strain ATCC 43042 / DSM 7109): mnmA, tRNA-specific 2-thiouridylase MnmA (B1VFZ9; by sequence model)
- Coxiella burnetii (strain CbuG_Q212) (Coxiella burnetii (strain Q212)): mnmA, tRNA-specific 2-thiouridylase MnmA (B6IZW5; by sequence model)
- Coxiella burnetii (strain CbuK_Q154) (Coxiella burnetii (strain Q154)): mnmA, tRNA-specific 2-thiouridylase MnmA (B6J7H5; by sequence model)
- Coxiella burnetii (strain Dugway 5J108-111): mnmA, tRNA-specific 2-thiouridylase MnmA (A9KE87; by sequence model)
- Coxiella burnetii (strain RSA 331 / Henzerling II): mnmA, tRNA-specific 2-thiouridylase MnmA (A9NDN1; by sequence model)
- Coxiella burnetii (strain RSA 493 / Nine Mile phase I): mnmA, tRNA-specific 2-thiouridylase MnmA (Q820W2; by sequence model)
- Crocosphaera subtropica (strain ATCC 51142 / BH68) (Cyanothece sp. (strain ATCC 51142)): mnmA, tRNA-specific 2-thiouridylase MnmA (B1X0U7; by sequence model)
- Cronobacter sakazakii (strain ATCC BAA-894) (Enterobacter sakazakii): mnmA, tRNA-specific 2-thiouridylase MnmA (A7MFV2; by sequence model)
- Cupriavidus metallidurans (strain ATCC 43123 / DSM 2839 / NBRC 102507 / CH34) (Ralstonia metallidurans): mnmA, tRNA-specific 2-thiouridylase MnmA (Q1LJ45; by sequence model)
- Cupriavidus necator (strain ATCC 17699 / DSM 428 / KCTC 22496 / NCIMB 10442 / H16 / Stanier 337) (Ralstonia eutropha): mnmA, tRNA-specific 2-thiouridylase MnmA (Q0K720; by sequence model)
- Cupriavidus pinatubonensis (strain JMP 134 / LMG 1197) (Cupriavidus necator (strain JMP 134)): mnmA, tRNA-specific 2-thiouridylase MnmA (Q46XF1; by sequence model)
- Cupriavidus taiwanensis (strain DSM 17343 / BCRC 17206 / CCUG 44338 / CIP 107171 / LMG 19424 / R1) (Ralstonia taiwanensis (strain LMG 19424)): mnmA, tRNA-specific 2-thiouridylase MnmA (B3R6Q0; by sequence model)
- Cutibacterium acnes (strain DSM 16379 / KPA171202) (Propionibacterium acnes): mnmA, tRNA-specific 2-thiouridylase MnmA (Q6A8Q1; by sequence model)
- Cytophaga hutchinsonii (strain ATCC 33406 / DSM 1761 / CIP 103989 / NBRC 15051 / NCIMB 9469 / D465): mnmA, tRNA-specific 2-thiouridylase MnmA (Q11UP4; by sequence model)
- Dechloromonas aromatica (strain RCB): mnmA, tRNA-specific 2-thiouridylase MnmA (Q47AW0; by sequence model)
- Dehalococcoides mccartyi (strain ATCC BAA-2100 / JCM 16839 / KCTC 5957 / BAV1): mnmA, tRNA-specific 2-thiouridylase MnmA (A5FR85; by sequence model)
- Dehalococcoides mccartyi (strain ATCC BAA-2266 / KCTC 15142 / 195) (Dehalococcoides ethenogenes (strain 195)): mnmA, tRNA-specific 2-thiouridylase MnmA (Q3Z8D8; by sequence model)
- Dehalococcoides mccartyi (strain CBDB1): mnmA, tRNA-specific 2-thiouridylase MnmA (Q3ZXD7; by sequence model)
- Deinococcus geothermalis (strain DSM 11300 / CIP 105573 / AG-3a): mnmA, tRNA-specific 2-thiouridylase MnmA (Q1J090; by sequence model)
- Deinococcus radiodurans (strain ATCC 13939 / DSM 20539 / JCM 16871 / CCUG 27074 / LMG 4051 / NBRC 15346 / NCIMB 9279 / VKM B-1422 / R1): mnmA, tRNA-specific 2-thiouridylase MnmA (Q9RTK1; by sequence model)
- Delftia acidovorans (strain DSM 14801 / SPH-1): mnmA, tRNA-specific 2-thiouridylase MnmA (A9BS40; by sequence model)
- Desulfitobacterium hafniense (strain Y51): mnmA, tRNA-specific 2-thiouridylase MnmA (Q24US9; by sequence model)
- Desulforamulus reducens (strain ATCC BAA-1160 / DSM 100696 / MI-1) (Desulfotomaculum reducens): mnmA, tRNA-specific 2-thiouridylase MnmA (A4J2K1; by sequence model)
- Desulforudis audaxviator (strain MP104C): mnmA, tRNA-specific 2-thiouridylase MnmA (B1I677; by sequence model)
- Desulfosudis oleivorans (strain DSM 6200 / JCM 39069 / Hxd3) (Desulfococcus oleovorans): mnmA, tRNA-specific 2-thiouridylase MnmA (A9A0S9; by sequence model)
- Desulfotalea psychrophila (strain LSv54 / DSM 12343): mnmA, tRNA-specific 2-thiouridylase MnmA (Q6AIZ6; by sequence model)
- Dichelobacter nodosus (strain VCS1703A): mnmA, tRNA-specific 2-thiouridylase MnmA (A5EVB4; by sequence model)
- Dictyostelium discoideum (Social amoeba): trmu, Mitochondrial tRNA-specific 2-thiouridylase 1 (Q54I63; physiological direction left-to-right; by similarity)
- Dinoroseobacter shibae (strain DSM 16493 / NCIMB 14021 / DFL 12): mnmA, tRNA-specific 2-thiouridylase MnmA (A8LK49; by sequence model)
- Drosophila melanogaster (Fruit fly): CG3021, Mitochondrial tRNA-specific 2-thiouridylase 1 (Q9W5B6; physiological direction left-to-right; by similarity)
- Ectopseudomonas mendocina (strain ymp) (Pseudomonas mendocina): mnmA, tRNA-specific 2-thiouridylase MnmA (A4XUY9; by sequence model)
- Edwardsiella ictaluri (strain 93-146): mnmA, tRNA-specific 2-thiouridylase MnmA (C5B8B9; by sequence model)
- Ehrlichia canis (strain Jake): mnmA, tRNA-specific 2-thiouridylase MnmA (Q3YSN0; by sequence model)
- Ehrlichia chaffeensis (strain ATCC CRL-10679 / Arkansas): mnmA, tRNA-specific 2-thiouridylase MnmA (Q2GFW6; by sequence model)
- Ehrlichia ruminantium (strain Gardel): mnmA, tRNA-specific 2-thiouridylase MnmA (Q5FFJ0; by sequence model)
